Block diagram representing our experimental implementation of ACS in a two-photon rubidium OFR
Active compensation of the AC Stark shift in a two-photon rubidium optical frequency reference using power modulation. Yorick Andeweg, et al. Phys Rev Appl. 2026 Mar 18;25(3). PMC13147511, F2

A block diagram representing our experimental implementation of ACS in a two-photon rubidium OFR. For simplicity, this diagram does not show the RAM suppression signal pathway or the optical frequency measurement setup used to characterize our OFR stability. The waveform generator and the multiplier connected to it are shown as separate instruments for clarity, but they are implemented in a single FPGA device. PD = photodiode; PMT = photomultiplier tube; PID = proportional/ integral/ derivative controller; AOM = acousto-optic modulator; PLL = phase locked loop; LP = lowpass
